domoic acid
Rattus norvegicus, Comparative Toxicogenomics Database, MeSH C012301

Domoic acid results in increased phosphorylation of protein:
- Gria1 (PMID 19564213)

Domoic acid results in increased expression of mRNA:
- Wdr35 (PMID 23289926)

Domoic acid results in increased expression of protein:
- Wdr35 (PMID 23289926)

Interactions in context:
- 2,3-dioxo-6-nitro-7-sulfamoylbenzo(f)quinoxaline inhibits the reaction [domoic acid results in increased expression of WDR35 protein] (PMID 23289926)
- Edaravone inhibits the reaction [domoic acid results in increased expression of WDR35 protein] (PMID 23289926)

Effects on cell and tissue processes:
- domoic acid results in increased apoptotic process, in CA1 Region, Hippocampal (PMID 23289926)
- 6-Cyano-7-nitroquinoxaline-2,3-dione inhibits the reaction [Sodium deficiency promotes the reaction [domoic acid results in increased positive regulation of neuron death]], in Cerebellar Cortex, Neurons, Cells, Cultured (PMID 29029261)
- Sodium deficiency promotes the reaction [domoic acid results in increased positive regulation of neuron death], in Cerebellar Cortex, Neurons, Cells, Cultured (PMID 29029261)
